Category: membrane
Organism: Homo sapiens
Source: Baccin2019, location

Members (191):
1. A0A0A0MR89, A0A0C4DG17, ABCA1, ADAM2, ADCY1, ADRA2A, ADRA2B, AGTR1, AGTR2, ALCAM, ANXA1, AREG, ARF1, B4DFI2, B4DXG7, C3W5P5, CADM1, CADM3, CD2, CD209, CD22, CD226, CD244, CD27, CD274, CD28, CD34, CD38, CD48, CD6, CD70, CD72, CD80, CD81, CD86, CD9, CD96, CDH11, CDH13, CDH15, CDH2, CDH5, CHRM1, CHRM3, CLDN11, CLEC4M, CNTN1, CNTN2, CNTNAP1, CRTAM
2. CXADR, DCBLD2, DCHS1, DLK2, DLL1, DLL4, DRD2, EFNA2, EFNA3, EFNA4, EFNA5, EFNB1, EFNB2, EFNB3, EGF, EGFR, EPCAM, EPGN, EPHA1, EPHA2, EPHA4, EPHA7, EPHA8, EPHB1, EPHB2, EPHB3, EPHB4, ERBB2, ERBB3, ERBB4, ESAM, F11R, F8WCM8, FAT4, FPR1, FPR2, GJA1, GJA4, GJB1, GJC1, GJC2, GJC3, GNAI2, GPC3, GRM1, GRM5, H3BSR6, HAS2, HLA-A, HLA-B
3. HLA-C, HLA-E, HLA-G, HMMR, HRAS, HTR2C, ICAM1, ICAM4, ICOS, ICOSLG, JAG1, JAG2, JAM2, JAM3, JAML, JMJD6, KDR, KLRD1, LIN7C, LINGO1, LRRC4, LRRC4B, LTB, LTBR, MAG, MCAM, MTNR1A, NECTIN2, NECTIN3, NEGR1, NEO1, NLGN1, NLGN2, NOTCH1, NOTCH2, NOTCH3, NOTCH4, NRP2, NRXN1, NRXN2, NTNG2, OPRD1, PECAM1, PLXNA1, PLXNA2, PLXNA4, PLXNB1, PLXNB2, PLXNC1, PLXND1
4. PRND, PTDSS1, PTPRC, PTPRF, PTPRK, RGMA, RGMB, RHAG, RPH3A, RTN4, RTN4R, SCARB1, SDC4, SELL, SELP, SEMA4A, SEMA4B, SEMA4D, SEMA4F, SEMA4G, SEMA6A, SEMA6D, SEMA7A, SHANK1, SSTR2, TLR9, TNFRSF10A, TNFRSF10B, TNFRSF11B, TNFRSF18, TNFRSF8, TNFRSF9, TNFSF10, TNFSF18, TNFSF4, TNFSF8, TNFSF9, TRAF2, TREM2, TSHR, TYROBP